Organism: Mus musculus
Source: PhosphoSitePlus regulatory sites

Modified sites with a known effect (1):
- Y192 phosphorylation: ESKEEDFyEDLDRFE | function: molecular association, regulation; intracellular localization | protein binding: Fyn (induced) | PMID 23602477

Protein: Gucy1b1 (guanylate cyclase 1, soluble, beta 1)
Protein type: EC 4.6.1.2; Guanylyl cyclase; Lyase; Nucleotide Metabolism - purine; Receptor, misc.
UniProt: O54865
